Reaction: UDP-alpha-D-xylose:[protein with EGF-like domain]-3-O-(beta-D-glucosyl)-L-serine 3-alpha-D-xylosyltransferase (configuration-retaining)
KEGG reaction R09290

Equation
UDP-D-xylose + G13051 <=> UDP + G03532

Pathways
* Other types of O-glycan biosynthesis (map00514)

Enzymes
* UDP-D-xylose:beta-D-glucoside alpha-1,3-D-xylosyltransferase (EC 2.4.2.42)

Orthologs
* UDP-D-xylose:beta-D-glucoside alpha-1,3-D-xylosyltransferase (GXYLT, K13676): human GXYLT1, GXYLT2
